Drug: Eberconazole nitrate
KEGG drug D07884
Also called: Ebernet (TN)

Properties
* Formula: C18H14Cl2N2. HNO3
* Exact mass: 391.0490
* Mol weight: 392.23

Efficacy
* Antifungal

Targets
* sterol 14alpha-demethylase

Class
* Antifungal
* DG01883  Imidazole antifungal

Classification
* Anatomical Therapeutic Chemical (ATC) classification > D DERMATOLOGICALS > D01 ANTIFUNGALS FOR DERMATOLOGICAL USE > D01A ANTIFUNGALS FOR TOPICAL USE > D01AC Imidazole and triazole derivatives > D01AC17 Eberconazole
* Drug groups > Antifungal > DG01883  Imidazole antifungal > DG00372  Eberconazole
* Antimicrobials > Antifungals > Ergosterol biosynthesis inhibitor > Imidazole

Comment
* Imidazole derivative
* ATC code: D01AC17
* Chemical structure group: DG00372

Cross-references
* CAS: 130104-32-4
* PubChem: 96024580
* LigandBox: D07884
